Organism: Homo sapiens
Source: CORUM
Cell line: HEK 293T cells
Purification: anti bait coimmunoprecipitation
Reference: PMID 15268862

Subunits (3):
- MLST8 (MTOR associated protein MLST8): Target of rapamycin complex subunit LST8
- MTOR (mechanistic target of rapamycin kinase): Serine/threonine-protein kinase mTOR
- RICTOR (RPTOR independent companion of MTOR complex 2): Rapamycin-insensitive companion of mTOR

Complex: mTOR2 complex (MTOR, RICTOR, MLST8)
The authors found that the rictor-mTOR complex modulates the phosphorylation of Protein Kinase C alpha (PKCalpha) and the actin cytoskeleton. The rictor-mTOR complex is insensitive to rapamycin.
Synonyms: mTOR complex (MTOR, RICTOR, MLST8)
Functions: cell morphogenesis; cell growth; actin cytoskeleton organization
